Reaction: (2E)-geranyl diphosphate + 2-O,3-dimethylflaviolin + H(+) = diphosphate + 7-O-geranyl-2-O,3-dimethylflaviolin
Mass and charge balanced.
Compounds:
- (2E)-geranyl diphosphate (MNXM100; chebi:58057), C10H17O7P2, charge -3, SMILES CC(C)=CCC/C(C)=C/COP(=O)([O-])OP(=O)([O-])[O-]
- 2-O,3-dimethylflaviolin (MNXM145837; chebi:78589), C12H9O5, charge -1, SMILES COC1=C(C)C(=O)C2=C(C=C([O-])C=C2O)C1=O
- H(+) (MNXM1; mnx:PROTON), H, charge 1, SMILES [H+]
- diphosphate (MNXM11; chebi:33019), HO7P2, charge -3, SMILES [H]OP(=O)([O-])OP(=O)([O-])[O-]
- 7-O-geranyl-2-O,3-dimethylflaviolin (MNXM146516; chebi:78590), C22H26O5, charge 0, SMILES COC1=C(C)C(=O)C2=C(C=C(OC/C=C(\C)CCC=C(C)C)C=C2O)C1=O

The same reaction in each source database:
- KEGG: Geranyl diphosphate + 2-O,3-Dimethylflaviolin <=> Diphosphate + 7-O-Geranyl-2-O,3-dimethylflaviolin
- MetaCyc: geranyl diphosphate + 2-O,3-dimethylflaviolin => diphosphate + 7-O-geranyl-2-O,3-dimethylflaviolin
- Rhea: 2-O,3-dimethylflaviolin + (2E)-geranyl diphosphate + H(+) = 7-O-geranyl-2-O,3-dimethylflaviolin + diphosphate
- ModelSEED: Geranyldiphosphate + 2-O,3-dimethylflaviolin = PPi + H+ + 7-O-geranyl-2-O,3-dimethylflaviolin

Names: geranyl-diphosphate:2-O,3-dimethylflaviolin geranyltransferase (7-O-geranyl-2-O,3-dimethylflaviolin-forming); 7-geranyloxy-5-hydroxy-2-methoxy-3-methylnaphthalene-1,4-dione synthase
EC numbers: 2.5.1.125 (7-geranyloxy-5-hydroxy-2-methoxy-3-methylnaphthalene-1,4-dione synthase)
Source identifiers: KEGG R11087, MetaCyc RXN-15425, Rhea 33839, ModelSEED rxn45410
MetaNetX MNXR139843
